CPD-17919 (cpd36220) in ModelSEED biochemistry

formula C42H62N5O12PRS, charge -2; SMILES *[NH2+][C@@H](COP(=O)([O-])OCC(C)(C)[C@@H](O)C(=O)NCCC(=O)NCCSC(=O)[C@H](Cc1ccccc1)N(C)C(=O)[C@H](Cc1ccccc1)NC(=O)[C@H](C(C)C)N(C)C(=O)[C@H](O)C(C)CC)C(*)=O

Synonyms: an R-2-hydroxy-3-methylpentanoate-methylvaline-phenylalanine-methylphenylalanyl-ACP; an R-2-hydroxy-3-methylpentanoate-methylvaline-phenylalanine-methylphenylalanyl-[acp]; an R-Hmp-MeVal-Phe-MePhe-ACP

MetaCyc CPD-17919

Formed in:
- ATP + S-Adenosyl-L-methionine + L-Phenylalanine + CPD-17918 <=> PPi + AMP + S-Adenosyl-homocysteine + 2 H+ + CPD-17919 (rxn46798)
Consumed in:
- ATP + L-Proline + CPD-17919 <=> PPi + AMP + H+ + CPD-17920 (rxn42121)